MAP4K1 (mitogen-activated protein kinase kinase kinase kinase 1)
Signalling relations curated in SPIKE. Organism: Homo sapiens.

- Downstream: MAP4K1 activates (+) CARD11 by phosphorylation [Brenner 2009, PMID 19706536]
- Interacts with: CRKL (Y2H) [PMID 11279207, 17145710]; LAT [PMID 11279207]; CARD11 [PMID 19706536]; DAPP1 [PMID 14563325]; MTTP [PMID 17474147]; NCK1 [PMID 11279207, 17474147]; SRC [PMID 17474147]; FYN [PMID 17474147]; BLNK [PMID 11514608]; IKBKB [PMID 16341093]; DBNL [PMID 14729663]; ABL1 [PMID 17474147]; CRK (IP) [PMID 11279207, 16713569, 17474147]; PIK3R1 [PMID 17474147]; PLCG1 [PMID 17474147]; NCOA1 [PMID 17474147]; GRB2 [PMID 11279207, 17474147]; SLK [PMID 17474147]; MAP3K7 [PMID 10224067]; AHSA1 [PMID 9788432]; HCLS1 (IP) [PMID 16713569]